Pathway figure: Hypotheses for the mechanisms involved in the coordination of morphogenetic events at the end of mitosis
Paper: Morphogenesis beyond Cytokinetic Arrest in Saccharomyces cerevisiae . Javier Jiménez, et al. J Cell Biol. 1998 Dec 14;143(6):1617-1634. PMC2132980, F9
Possible Homo sapiens genes, matched automatically to the figure's text: CD248, ACTG2, ACTG1, ACTC1, APC, ACTB, ACTA1, ACTA2

Caption: Hypotheses for the mechanisms involved in the coordination of morphogenetic events at the end of mitosis. Hypothesis (a) implies that the Cdc15p-mediated pathway is directly or indirectly involved in B cyclin degradation by the APC and that the consequent inactivation of the Cdc28p–B cyclin complex accounts for the polarization of the morphogenetic apparatus to the neck area for septum development. Hypothesis (b) argues that the Cdc15p pathway, similar to the cdc7 pathway in the fission yeast, would directly trigger the morphogenetic response for septum formation, perhaps activated by signals derived from Cdc28p–B cyclin inactivation or coordinated with it via feedback mechanisms (broken line). The arrest in anaphase observed in cdc15 and related mutants would be due to a cell cycle checkpoint that would inactivate Cdc28p until morphogenetic events at the neck are settled. The fact that a septin (cdc10) mutation prevents the delay in budding observed in a cdc15 mutant suggest that the components of such putative checkpoint rely on the integrity of the septin ring for their functionality.
